MNXR190628: formate:5-amino-1-(5-phospho-D-ribosyl)imidazole-4-carboxamide ligase (ADP-forming)

Reaction: 5-amino-1-(5-phospho-beta-D-ribosyl)imidazole-4-carboxamide (MNXM1103365) + formate (MNXM39) + ATP (MNXM3) = 5-formamido-1-(5-phospho-D-ribosyl)imidazole-4-carboxamide (MNXM1104518) + ADP (MNXM40333) + phosphate (MNXM9)
Mass and charge balanced.
Compounds:
- 5-amino-1-(5-phospho-beta-D-ribosyl)imidazole-4-carboxamide (MNXM1103365; chebi:58475), C9H13N4O8P, charge -2, SMILES NC(=O)C1=C(N)N([C@@H]2O[C@H](COP(=O)([O-])[O-])[C@@H](O)[C@H]2O)C=N1
- formate (MNXM39; chebi:15740), CHO2, charge -1, SMILES [H]C(=O)[O-]
- ATP (MNXM3; chebi:30616), C10H12N5O13P3, charge -4, SMILES NC1=NC=NC2=C1N=CN2[C@@H]1O[C@H](COP(=O)([O-])OP(=O)([O-])OP(=O)([O-])[O-])[C@@H](O)[C@H]1O
- 5-formamido-1-(5-phospho-D-ribosyl)imidazole-4-carboxamide (MNXM1104518; chebi:58467), C10H13N4O9P, charge -2, SMILES NC(=O)C1=C(NC=O)N([C@@H]2O[C@H](COP(=O)([O-])[O-])[C@@H](O)[C@H]2O)C=N1
- ADP (MNXM40333; chebi:456216), C10H12N5O10P2, charge -3, SMILES NC1=NC=NC2=C1N=CN2[C@@H]1O[C@H](COP(=O)([O-])OP(=O)([O-])[O-])[C@@H](O)[C@H]1O
- phosphate (MNXM9; chebi:43474), HO4P, charge -2, SMILES [H]OP(=O)([O-])[O-]
EC numbers: 6.3.4.-; 6.3.4.23 (formate--phosphoribosylaminoimidazolecarboxamide ligase)

The same reaction in each source database:
- BiGG AICART2: ADP C10H12N5O10P2 + 5-Formamido-1-(5-phospho-D-ribosyl)imidazole-4-carboxamide + Phosphate = 5-Amino-1-(5-Phospho-D-ribosyl)imidazole-4-carboxamide + ATP C10H12N5O13P3 + Formate
- KEGG R06975 (formate:5-amino-1-(5-phospho-D-ribosyl)imidazole-4-carboxamide ligase (ADP-forming); 5-formaminoimidazole-4-carboxamide-1-beta-D-ribofuranosyl 5'-monophosphate synthetase): Formate + ATP + 1-(5'-Phosphoribosyl)-5-amino-4-imidazolecarboxamide <=> ADP + Orthophosphate + 1-(5'-Phosphoribosyl)-5-formamido-4-imidazolecarboxamide
- MetaCyc RXN-10066 (FICAR synthetase): 5-amino-1-(5-phospho-D-ribosyl)imidazole-4-carboxamide + formate + ATP => 5-formamido-1-(5-phospho-D-ribosyl)-imidazole-4-carboxamide + ADP + phosphate
- Rhea 24836: 5-amino-1-(5-phospho-beta-D-ribosyl)imidazole-4-carboxamide + formate + ATP = 5-formamido-1-(5-phospho-D-ribosyl)imidazole-4-carboxamide + ADP + phosphate
- ModelSEED rxn04784 (5-formaminoimidazole-4-carboxamide-1-beta-D-ribofuranosyl 5'-monophosphate synthetase; 5'-monophosphate synthetase; 5-formaminoimidazole-4-carboxamide-1-beta-D-ribofuranosyl; FICAR synthetase; R06975; formate:5-amino-1-(5-phospho-D-ribosyl)imidazole-4-carboxamide ligase (ADP-forming); phosphoribosylaminoimidazolecarboxamide formyltransferase 2): ATP + Formate + AICAR = ADP + Phosphate + FAICAR
